Type: synthetic organic

Targets:
GABAA receptor ρ1 subunit [GABRR1] (agonist, full agonist, selective; human)
GABAA receptor ρ2 subunit [GABRR2] (agonist, full agonist, selective; human)
GABAA receptor ρ3 subunit [GABRR3] (agonist, full agonist, selective; human)

Ligand: 5-Me-IAA